tRNA-dihydrouridine47 synthase [NAD(P)+]
EC 1.3.1.89
Class: Oxidoreductases > Acting on the CH-CH group of donors > With NAD+ or NADP+ as acceptor
Systematic name: tRNA-5,6-dihydrouracil47:NAD(P)+ oxidoreductase
Also called: Dus3p; tRNA-dihydrouridine synthase 3

Reaction:
5,6-dihydrouracil47 in tRNA + NAD(P)+ = uracil47 in tRNA + NAD(P)H + H+

Substrates:
5,6-dihydrouracil47 in tRNA; NAD+; NADP+

Products:
uracil47 in tRNA; NADH; NADPH; H+

Comment:
A flavoenzyme. The enzyme specifically modifies uracil47 in tRNA.

Orthologs:
tRNA-dihydrouridine synthase 3 (DUS3, K05544): human DUS3L; budding yeast DUS3; Arabidopsis AT4G38890

History:
EC 1.3.1.89 created 2011

References:
Xing F et al. The specificities of four yeast dihydrouridine synthases for cytoplasmic tRNAs. J Biol Chem 279:17850-60 (2004) PMID:14970222
